mmu-miR-124-5p
Mus musculus, miRTarBase

Content: experimentally tested microRNA to target interactions; genes are those of the organism named

Repressed targets with strong evidence (12):
- Cdh1 (cadherin 1): Immunohistochemistry, Microarray, qRT-PCR, Western blot; PMID 27106801
- Vax2 (ventral anterior homeobox 2): Immunohistochemistry, Microarray, qRT-PCR, Western blot; PMID 27106801
- Ntrk2 (neurotrophic tyrosine kinase, receptor, type 2): Immunohistochemistry, Microarray, qRT-PCR, Western blot; PMID 27106801
- Fabp7 (fatty acid binding protein 7, brain): Immunohistochemistry, Microarray, qRT-PCR, Western blot; PMID 27106801
- Zic2 (zinc finger protein of the cerebellum 2): Immunohistochemistry, Microarray, qRT-PCR, Western blot; PMID 27106801
- Hopx (HOP homeobox): Immunohistochemistry, Microarray, qRT-PCR, Western blot; PMID 27106801
- Sox9 (SRY (sex determining region Y)-box 9): Immunohistochemistry, Microarray, qRT-PCR, Western blot; PMID 27106801
- Fgf8 (fibroblast growth factor 8): Immunohistochemistry, Microarray, qRT-PCR, Western blot; PMID 27106801
- Dll1 (delta like canonical Notch ligand 1): Immunohistochemistry, Microarray, qRT-PCR, Western blot; PMID 27106801
- Pou5f1 (POU domain, class 5, transcription factor 1): Immunohistochemistry, Microarray, qRT-PCR, Western blot; PMID 27106801
- Dicer1 (dicer 1, ribonuclease type III): Immunohistochemistry, Microarray, qRT-PCR, Western blot; PMID 27106801
- Dlk1 (delta like non-canonical Notch ligand 1): Immunohistochemistry, Microarray, qRT-PCR, Western blot; PMID 27106801
